Ligand: [Trp23]PTHrP-(1-36) (human)
Type: peptide

Targets:
- PTH1 receptor [PTH1R] (agonist, full agonist; pIC50 7.3; human; PMID 8702701)
- PTH2 receptor [PTH2R] (agonist, full agonist; pIC50 7.5; human; PMID 8702701)